Organism: Syntrophomonas wolfei subsp. wolfei (strain DSM 2245B / Goettingen)

Member: Phosphomethylpyrimidine synthase, gene thiC (Swol_0643), UniProt Q0AZ84, EC 4.1.99.17
  5-amino-1-(5-phospho-beta-D-ribosyl)imidazole + S-adenosyl-L-methionine = 4-amino-2-methyl-5-(phosphooxymethyl)pyrimidine + CO + 5'-deoxyadenosine + formate + L-methionine + 3 H(+) [RHEA:24840]
  Cofactors: [4Fe-4S] cluster
  Function: Catalyzes the synthesis of the hydroxymethylpyrimidine phosphate (HMP-P) moiety of thiamine from aminoimidazole ribotide (AIR) in a radical S-adenosyl-L-methionine (SAM)-dependent reaction.
  Evidence for the pathway: by sequence model

Sub-pathway: 4-methyl-5-(2-phosphoethyl)-thiazole from 5-(2-hydroxyethyl)-4-methylthiazole
Step 1 of 1: Hydroxyethylthiazole kinase, gene thiM (Swol_0640), UniProt Q0AZ87, EC 2.7.1.50
  5-(2-hydroxyethyl)-4-methylthiazole + ATP = 4-methyl-5-(2-phosphooxyethyl)-thiazole + ADP + H(+) [RHEA:24212]
  Cofactors: Mg(2+)
  Function: Catalyzes the phosphorylation of the hydroxyl group of 4-methyl-5-beta-hydroxyethylthiazole (THZ).
  Evidence for the pathway: by sequence model

Sub-pathway: thiamine phosphate from 4-amino-2-methyl-5-diphosphomethylpyrimidine and 4-methyl-5-(2-phosphoethyl)-thiazole
Step 1 of 1: Thiamine-phosphate synthase, gene thiE (Swol_0641), UniProt Q0AZ86, EC 2.5.1.3
  2-[(2R,5Z)-2-carboxy-4-methylthiazol-5(2H)-ylidene]ethyl phosphate + 4-amino-2-methyl-5-(diphosphooxymethyl)pyrimidine + 2 H(+) = thiamine phosphate + CO2 + diphosphate [RHEA:47844]
  2-(2-carboxy-4-methylthiazol-5-yl)ethyl phosphate + 4-amino-2-methyl-5-(diphosphooxymethyl)pyrimidine + 2 H(+) = thiamine phosphate + CO2 + diphosphate [RHEA:47848]
  4-methyl-5-(2-phosphooxyethyl)-thiazole + 4-amino-2-methyl-5-(diphosphooxymethyl)pyrimidine + H(+) = thiamine phosphate + diphosphate [RHEA:22328]
  Cofactors: Mg(2+)
  Function: Condenses 4-methyl-5-(beta-hydroxyethyl)thiazole monophosphate (THZ-P) and 2-methyl-4-amino-5-hydroxymethyl pyrimidine pyrophosphate (HMP-PP) to form thiamine monophosphate (TMP).
  Evidence for the pathway: by sequence model

Pathway: thiamine diphosphate biosynthesis (cofactor biosynthesis) in Syntrophomonas wolfei subsp. wolfei (strain DSM 2245B / Goettingen).
